A KEGG ortholog group

## Reactions catalysed
2-Succinyl-5-enolpyruvyl-6-hydroxy-3-cyclohexene-1-carboxylate <=> (1R,6R)-6-Hydroxy-2-succinylcyclohexa-2,4-diene-1-carboxylate + Pyruvate (R08166)

## Pathways
Ubiquinone and other terpenoid-quinone biosynthesis (map00130)
Metabolic pathways (map01100)
Biosynthesis of secondary metabolites (map01110)
Biosynthesis of cofactors (map01240)

## Modules
Menaquinone biosynthesis, chorismate (+ polyprenyl-PP) => menaquinol (M00116)
Phylloquinone biosynthesis, chorismate (+ phytyl-PP) => phylloquinol (M00932)

## Functional classification
Enzymes > 4. Lyases > 4.2  Carbon-oxygen lyases > 4.2.99  Other carbon-oxygen lyases > 4.2.99.20  this ortholog

This ortholog is 2-succinyl-6-hydroxy-2,4-cyclohexadiene-1-carboxylate synthase.
KEGG ortholog K08680
Symbol: menH
EC: 4.2.99.20

## Genes in model organisms
Escherichia coli K-12 MG1655: menH
Bacillus subtilis subsp. subtilis 168: ytxM

## Cross-references
COG: COG0596

## References
Sharma V et al. Menaquinone (vitamin K2) biosynthesis: nucleotide sequence and expression of the menB gene from Escherichia coli. J Bacteriol 174:5057-62 (1992) PMID:1629162
Jiang M et al. Identification and Characterization of (1R,6R)-2-Succinyl-6-hydroxy-2,4-cyclohexadiene-1-carboxylate Synthase in the Menaquinone Biosynthesis of Escherichia coli. Biochemistry 47:3426-34 (2008) doi:10.1021/bi7023755
